PRPF19: innate immunity interactions
Curated in InnateDB. Organism: Homo sapiens.

EED interacts with PRPF19 (physical association). anti bait coimmunoprecipitation, epithelial cell, prostate gland, PMID 24457600; affinity chromatography technology, PMID 24457600
RNF2 interacts with PRPF19 (physical association). coimmunoprecipitation, epithelial cell, prostate gland, PMID 24457600; affinity chromatography technology, PMID 24457600